St6galnac3 (Alpha-N-acetylgalactosaminide alpha-2,6-sialyltransferase 3, Q64686), Rattus norvegicus

Lipid metabolism enzyme curated in SwissLipids (SLP:000001429). Curated reactions: 1.

1. alpha-N-acetylneuraminosyl-(2->3)-beta-D-galactosyl-(1->3)-N-acetyl-beta-D-galactosaminyl-(1->4)-beta-D-galactosyl-(1->4)-beta-D-glucosyl-(11')-ceramide + CMP-N-acetyl-beta-neuraminate => CMP(2-) + alpha-N-acetylneuraminosyl-(2->3)-beta-D-galactosyl-(1->3)-[alpha-N-acetylneuraminosyl-(2->6)]-N-acetyl-beta-D-galactosaminyl-(1->4)-beta-D-galactosyl-(1->4)-beta-D-glucosyl-(11')-ceramide + H+ (RHEA:48317)